DFG16 (SGD:S000005556)
GO-CAM causal activity model. Organism: Saccharomyces cerevisiae S288C.

Annotated activities:
- DFG16 acts in protein processing [mutant phenotype: PMID 15879523]
- DFG16 acts in pseudohyphal growth [mutant phenotype: PMID 9055077]
- DFG16 has no recorded molecular function [no data found: GO_REF:0000015]
Other statements:
- DFG16 (located in plasma membrane) [direct assay: PMID 23019326]